# ADRB2-ARRDC3 complex

Organism: Homo sapiens
Source: CORUM
Cell line: 293 cells
Purification: coimmunoprecipitation
Reference: PMID 21982743

Mice with decreased ARRDC3 levels were protected from obesity due to increased energy expenditure through increased activity levels and increased thermogenesis of both brown and white adipose tissues. ARRDC3 interacted directly with beta-adrenergic receptors, and loss of ARRDC3 increased the response to beta-adrenergic stimulation in isolated adipose tissue. The results demonstrate that ARRDC3 is a gender-sensitive regulator of obesity and energy expenditure (PMID: 21982743).

Subunits (2):
- ADRB2 (adrenoceptor beta 2): Beta-2 adrenergic receptor
- ARRDC3 (arrestin domain containing 3): Arrestin domain-containing protein 3

Functions: G protein-coupled receptor signaling pathway; adrenergic receptor signaling pathway; energy homeostasis; adaptive thermogenesis
